L-rhamnose metabolism in Escherichia fergusonii (strain ATCC 35469 / DSM 13698 / CCUG 18766 / IAM 14443 / JCM 21226 / LMG 7866 / NBRC 102419 / NCTC 12128 / CDC 0568-73)

Class: Carbohydrate metabolism

Member: L-rhamnose mutarotase, gene rhaM (EFER_3871), UniProt B7LVE3, EC 5.1.3.32
  alpha-L-rhamnose = beta-L-rhamnose [RHEA:25584]
  Location: Cytoplasm
  Function: Involved in the anomeric conversion of L-rhamnose.
  Evidence for the pathway: by sequence model
